Relations of Homo sapiens LINC02685 in Comparative Toxicogenomics Database, through Pathway Commons

LINC02685 is affected by benzo[a]pyrene [PMID 27901495].